1 reaction in ModelSEED biochemistry, ordered through shared intermediates.

1. rxn25049 | RXN-8635.c | H2O2 + Betanidin => 2 H2O + betanidin quinone | EC 1.11.1.7

Name of this MetaCyc pathway: betanidin degradation
Classes: Alkaloid Degradation; Nitrogen Containing Secondary Compound Degradation; Secondary Metabolite Degradation; Degradation/Utilization/Assimilation